Relations of Homo sapiens MYMK in Comparative Toxicogenomics Database, through Pathway Commons

MYMK is affected by sunitinib [PMID 31533062]; triclosan [PMID 30510588]; valproic acid [PMID 29154799].